PLAU (plasminogen activator, urokinase)
Homo sapiens, PhosphoSitePlus regulatory sites

Protein type: EC 3.4.21.73; Motility/polarity/chemotaxis; Protease; Secreted; Secreted, signal peptide
UniProt: P00749

Modified sites with a known effect (2):
- S158 phosphorylation: CADGKKPsSPPEELK | function: molecular association, regulation; intracellular localization; activity, inhibited | process: cell motility, altered; cell adhesion, altered; cytoskeletal reorganization | protein binding: ITGA5 (induced); ITGB5 (induced) | note: S158 phosphorylation confers to prourokinase the antagonistic properties; reduces ITGB5/ITGA5 activation and its interaction with vitronectin and talin; ligand-dependent uPA redistribution severely impaired in a S158/323E mutant | PMID 18844213; 9151681; 9765311
- S323 phosphorylation: TGFGKENsTDYLYPE | domain Trypsin | function: molecular association, regulation; intracellular localization | process: cell motility, altered; cell adhesion, altered; cytoskeletal reorganization | protein binding: ITGA5 (induced); ITGB5 (induced) | note: reduces ITGB5/ITGA5 activation and its interaction with vitronectin and talin; ligand-dependent uPA redistribution severely impaired in a S158/323E mutant | PMID 18844213; 9151681
